MNXR151548: L-cystathionine cysteine-lyase (deaminating; 2-oxobutanoate-forming)

Reaction: 2-oxobutanoate + NH4(+) + L-cysteine = D-cystathionine + H2O
Mass and charge balanced.
Compounds:
- 2-oxobutanoate (MNXM159; chebi:16763), C4H5O3, charge -1, SMILES CCC(=O)C(=O)[O-]
- NH4(+) (MNXM729302; chebi:28938), H4N, charge 1, SMILES [H][N+]([H])([H])[H]
- L-cysteine (MNXM738068; chebi:35235), C3H7NO2S, charge 0, SMILES [NH3+][C@@H](CS)C(=O)[O-]
- D-cystathionine (MNXM729663; metacycM:CPD0-1563), C7H14N2O4S, charge 0, SMILES [NH3+][C@H](CCSC[C@@H]([NH3+])C(=O)[O-])C(=O)[O-]
- H2O (WATER; mnx:WATER), H2O, charge 0, SMILES [H]O[H]
EC numbers: 4.4.1.1 (cystathionine gamma-lyase)

The same reaction in each source database:
- ModelSEED rxn00742 (L-cystathionine cysteine-lyase (deaminating; 2-oxobutanoate-forming); 2-oxobutanoate-forming); Cystathionine gamma-lyase; L-Cystathionine Lysteine-lyase (deaminating); L-cystathionine cysteine-lyase (deaminating; L-cystathionine cysteine-lyase (deaminating); L-cystathionine cysteine-lyase (deaminating, 2-oxobutanoate-forming); R01001; cystalysin; cystathionase; cystathionine g-lyase; cystathionine gamma-lyase; cysteine desulfhydrase; cysteine lyase; cystine desulfhydrase; gamma-CTL; gamma-cystathionase; homoserine deaminase; homoserine deaminase-cystathionase; homoserine dehydratase): H2O + Cystathionine = NH3 + L-Cysteine + 2-Oxobutyrate
- ModelSEED rxn30306 (L-Cystathionine Lysteine-lyase (deaminating); 2-oxobutanoate-forming); CYSTGL; Cystathionine gamma-lyase; L-cystathionine cysteine-lyase (deaminating; L-cystathionine cysteine-lyase (deaminating); L-cystathionine cysteine-lyase (deaminating, 2-oxobutanoate-forming); cystalysin; cystathionase; cystathionine g-lyase; cystathionine gamma-lyase; cysteine desulfhydrase; cysteine lyase; cystine desulfhydrase; gamma-CTL; gamma-cystathionase; homoserine deaminase; homoserine deaminase-cystathionase; homoserine dehydratase): H2O + Cystathionine = NH3 + L-Cysteine + 2-Oxobutyrate
- ModelSEED rxn33426 (Cystathionine gamma-lyase; 2-oxobutanoate-forming); L-Cystathionine Lysteine-lyase (deaminating); L-cystathionine cysteine-lyase (deaminating; L-cystathionine cysteine-lyase (deaminating); L-cystathionine cysteine-lyase (deaminating, 2-oxobutanoate-forming); cystalysin; cystathionase; cystathionine g-lyase; cystathionine gamma-lyase; cysteine desulfhydrase; cysteine lyase; cystine desulfhydrase; gamma-CTL; gamma-cystathionase; homoserine deaminase; homoserine deaminase-cystathionase; homoserine dehydratase; rxn228_c): H2O + Cystathionine = NH3 + L-Cysteine + 2-Oxobutyrate
- ModelSEED rxn33428 (Cystathionine gamma-lyase; 2-oxobutanoate-forming); L-Cystathionine Lysteine-lyase (deaminating); L-cystathionine cysteine-lyase (deaminating; L-cystathionine cysteine-lyase (deaminating); L-cystathionine cysteine-lyase (deaminating, 2-oxobutanoate-forming); cystalysin; cystathionase; cystathionine g-lyase; cystathionine gamma-lyase; cysteine desulfhydrase; cysteine lyase; cystine desulfhydrase; gamma-CTL; gamma-cystathionase; homoserine deaminase; homoserine deaminase-cystathionase; homoserine dehydratase; rxn228_m): H2O + Cystathionine = NH3 + L-Cysteine + 2-Oxobutyrate
- ModelSEED rxn33507 (Cystathionine gamma-lyase; 2-oxobutanoate-forming); L-Cystathionine Lysteine-lyase (deaminating); L-cystathionine cysteine-lyase (deaminating; L-cystathionine cysteine-lyase (deaminating); L-cystathionine cysteine-lyase (deaminating, 2-oxobutanoate-forming); cystalysin; cystathionase; cystathionine g-lyase; cystathionine gamma-lyase; cysteine desulfhydrase; cysteine lyase; cystine desulfhydrase; gamma-CTL; gamma-cystathionase; homoserine deaminase; homoserine deaminase-cystathionase; homoserine dehydratase; rxn228_p): H2O + Cystathionine = NH3 + L-Cysteine + 2-Oxobutyrate
